# dual serine/threonine and tyrosine protein kinase
KEGG ortholog K16288
Symbol: DSTYK, RIPK5
EC: 2.7.12.1

Diseases:
* Hereditary spastic paraplegia (H00266)
* Congenital anomalies of kidney and urinary tract (H01867)

Functional classification:
* KEGG Orthology (KO) > Brite Hierarchies > Protein families: metabolism > Protein kinases
* Enzymes > 2. Transferases > 2.7  Transferring phosphorus-containing groups > 2.7.12  Dual-specificity kinases (those acting on Ser/Thr and Tyr residues) > 2.7.12.1  dual-specificity kinase
* Protein kinases > Serine/threonine kinases: Other > Other

Genes in model organisms:
* Homo sapiens (human): DSTYK
* Mus musculus (house mouse): Dstyk
* Rattus norvegicus (rat): Dstyk
* Danio rerio (zebrafish): dstyk

References:
* Zha J et al. RIP5 is a RIP-homologous inducer of cell death. Biochem Biophys Res Commun 319:298-303 (2004) doi:10.1016/j.bbrc.2004.04.194
* Peng J et al. Dusty protein kinases: primary structure, gene evolution, tissue specific expression and unique features of the catalytic domain. Biochim Biophys Acta 1759:562-72 (2006) doi:10.1016/j.bbaexp.2006.10.004
